Transcription factor: TFPT (TCF3 fusion partner)
Species: Homo sapiens
Database: OmniPath curated transcription factor targets

Targets, with the resources that list them (2):
- EAF1 (ELL associated factor 1): TRRUST; PMID 17395368
- EAF2 (ELL associated factor 2): TRRUST; PMID 17395368
